Equation: (1S,2S)-pseudoephedrine + NAD(+) = (S)-2-methylamino-1-phenylpropan-1-one + NADH + H(+)
Left side:
- (1S,2S)-pseudoephedrine [pseudoephedrine(1+)]: CHEBI:132296; formula C10H16NO, charge 1; SMILES C[NH2+][C@@H](C)[C@@H](O)c1ccccc1
- NAD(+) [NAD(1−)]: CHEBI:57540; formula C21H26N7O14P2, charge -1; SMILES NC(=O)c1ccc[n+]([C@@H]2O[C@H](COP(=O)([O-])OP(=O)([O-])OC[C@H]3O[C@@H](n4cnc5c(N)ncnc54)[C@H](O)[C@@H]3O)[C@@H](O)[C@H]2O)c1
Right side:
- (S)-2-methylamino-1-phenylpropan-1-one [(S)-methcathinone(1+)]: CHEBI:145731; formula C10H14NO, charge 1; SMILES C[NH2+][C@@H](C)C(=O)c1ccccc1
- NADH [NADH(2−)]: CHEBI:57945; formula C21H27N7O14P2, charge -2; SMILES NC(=O)C1=CN([C@@H]2O[C@H](COP(=O)([O-])OP(=O)([O-])OC[C@H]3O[C@@H](n4cnc5c(N)ncnc54)[C@H](O)[C@@H]3O)[C@@H](O)[C@H]2O)C=CC1
- H(+) [hydron]: CHEBI:15378; formula H, charge 1; SMILES [H+]
Reaction SMILES (left to right): C[NH2+][C@@H](C)[C@@H](O)C1=CC=CC=C1.NC(=O)C1=CC=C[N+]([C@@H]2O[C@H](COP(=O)([O-])OP(=O)([O-])OC[C@H]3O[C@@H](N4C=NC5=C4N=CN=C5N)[C@H](O)[C@@H]3O)[C@@H](O)[C@H]2O)=C1>>C[NH2+][C@@H](C)C(=O)C1=CC=CC=C1.NC(=O)C1=CN([C@@H]2O[C@H](COP(=O)([O-])OP(=O)([O-])OC[C@H]3O[C@@H](N4C=NC5=C4N=CN=C5N)[C@H](O)[C@@H]3O)[C@@H](O)[C@H]2O)C=CC1.[H+]
Status: approved, chemically balanced.

Enzymes curated in Swiss-Prot (1 proteins, 1 organisms):
- Arthrobacter sp. (strain TS-15): EU811_20440 (P0DY79; experimental; PMID:31900306)

Enzyme classification: EC 1.1.1.422, pseudoephedrine dehydrogenase
Cross-references: MetaCyc RXN-21135; KEGG R12522
Comment: Published in: Shanati, T., Lockie, C., Beloti, L., Grogan, G. and Ansorge-Schumacher, M.B. Two enantiocomplementary ephedrine dehydrogenases from Arthrobacter sp. TS-15 with broad substrate specificity. ACS Catal. 9 (2019) 6202–6211. DOI:10.1021/acscatal.9b00621 Shanati, T., Ansorge-Schumacher, M. Enzymes and methods for the stereoselective reduction of carbonyl compounds, oxidation and stereoselective reductive amination - for the enantioselective preparation of alcohol amine compounds. (2019) Patent WO2019002459.
Rhea entry RHEA:62396.
